# ERBB2
Organism: Homo sapiens
Modification: phosphorylation
Protein name: Receptor tyrosine-protein kinase erbB-2

Substrates and sites (the sources may list a subunit or partner of the modifying enzyme):
- BBC3: Tyr58 [PhosphoSite, SIGNOR; PMID 24236056]; Tyr152 [PhosphoSite, SIGNOR; PMID 24236056]; Tyr172 [PhosphoSite, SIGNOR; PMID 24236056]
- CDK1: Tyr15 [HPRD, PhosphoSite, REACH, RLIMS-P, SIGNOR, Sparser, phosphoELM; PMID 12049736, 16203655, 19861462, 20144215, 28335434]
- CTNNB1: Tyr654 [HPRD, PhosphoSite, REACH, SIGNOR, Sparser, phosphoELM; PMID 23576562, 26509276]
- DOCK7: Tyr1257 [PhosphoSite, SIGNOR; PMID 18426980]
- EGFR: Tyr1069 [HPRD, KEA, PhosphoSite, REACH, phosphoELM; PMID 10635327, 16799092, 17016520, 17389395, 18669648, 18691976, 9363897, 16843263, 18687633]; Tyr1197 [SIGNOR, Sparser; PMID 23027125]
- ERBB2: Tyr877 [HPRD, PhosphoSite, RLIMS-P, phosphoELM; PMID 21499296]; Tyr993 [KEA; PMID 11500516, 1706616]; Tyr1023 [HPRD, KEA, PhosphoSite, SIGNOR; PMID 11500516, 16729043, 1706616]; Tyr1109 [KEA; PMID 10372802, 11500516, 1706616]; Tyr1112 [PhosphoSite, RLIMS-P, SIGNOR, Sparser, phosphoELM; PMID 1706616, 18426980, 34025398]; Tyr1139 [HPRD, KEA, PhosphoSite, RLIMS-P, SIGNOR, phosphoELM; PMID 10372802, 11500516, 11940572, 16729043, 1706616, 23027125]; Tyr1166 [KEA; PMID 11500516]; Tyr1191 [KEA; PMID 11500516, 1706616]; Tyr1192 [KEA; PMID 10372802, 11500516, 1706616]; Tyr1196 [HPRD, KEA, PhosphoSite, RLIMS-P, SIGNOR, phosphoELM; PMID 11500516, 15156151, 27531070]; Tyr1218 [HPRD, KEA; PMID 11500516, 17389395, 17426253, 12354693, 16843263, 1706616, 17081983]; Tyr1221 [HPRD, KEA, PhosphoSite, SIGNOR, phosphoELM; PMID 11500516, 15695410, 1706616]; Tyr1222 [HPRD, KEA, PhosphoSite, RLIMS-P, SIGNOR, phosphoELM; PMID 10372802, 11500516, 15156151, 16729043, 1706616, 25889497]; Tyr1248 [HPRD, KEA, PhosphoSite, REACH, RLIMS-P, SIGNOR, phosphoELM; PMID 12354693, 1706616, 17389395, 17426253, 11500516, 11940572, 16843263, 17081983, 10585492, 12966413, 19082476, 19094209, 21712485, 24801752, 25892239, 27345410, 27519953, 31752936, 7624146]
- LDHA: Tyr10 [PhosphoSite, REACH, RLIMS-P, Sparser; PMID 28218905, 32859246]
- PLXNB1: Tyr1708 [PhosphoSite, REACH, Sparser; PMID 20880496]; Tyr1732 [PhosphoSite, REACH; PMID 20880496]
- PTK2: Tyr397 [REACH, SIGNOR, Sparser; PMID 27638858, 31368612]